Vorapaxar Action Pathway (SMP0126558, PW128158)

Organism: Homo sapiens
Category: Metabolite Pathway / Drug Action

Description
Vorapaxar also known as Zontivity, is an inhibitor for platelet aggregation used to treat patients with a history of myocardial infarction or peripheral arterial disease to reduce the chance of thrombotic cardiovascular events. Vorapaxar inhibits protease-activated receptor 1 (PAR-1), which is a G protein-coupled receptor that is expressed on the platelet. Inhibition of PAR-1 prevents platelet aggregation and activation. Vorapaxar is administered orally and rapidly absorbs and travels through the bloodstream. It is metabolized to major metabolites M20 and M19 by CYP3A4 and CYP2J2. This is then eliminated primarily through feces and urine. Due to the anticoagulant and antiplatelet nature, herbs and supplements with similar activity should be avoided such as garlic, ginger, bilberry, danshen, piracetam and ginkgo biloba. St.John's Wort should also be avoided as it induces CYP3A metabolism and will reduce the concentration of Vorapaxar. Caution should be exercised with grapefruit products, as coadministration with strong inhibitors should be avoided.

Proteins
Proteinase-activated receptor 1 (F2R, P25116); Ras-related protein Rap-1A (RAP1A, P62834); Talin-1 (TLN1, Q9Y490)

Genes in the diagram
GNAQ, PLCB1, PRKCA

Compounds and other labels in the diagram
Calcium; Water

References
PMID 20926621, PMID 25728646, PMID 22077816, PMID 25680760, PMID 19078957, PMID 22307269, PMID 8825633, PMID 11118617, PMID 10760467, PMID 9628581, PMID 2336401, PMID 19054851, PMID 16625196, PMID 3045729